BFA1
Saccharomyces cerevisiae S288C, Gene Ontology annotations (SGD)

Regulator gene: S000003814, Bfa1p

Regulated targets (1):
- TEM1 (S000004529), Ras family GTPase TEM1: target of GTPase activator activity, direct assay, PMID 12048186; target of GTPase activator activity, direct assay, PMID 16682821; target of GTPase activator activity, direct assay, PMID 18667533; target of GDP-dissociation inhibitor activity, direct assay, PMID 19948498
